GLT8D2
Organism: Homo sapiens
Identifier: Q9H1C3
Protein name: Glycosyltransferase 8 domain-containing protein 2

Regulation collected from pathway and interaction resources:
1. AR (Androgen receptor) regulates transcription of GLT8D2 [HTRIdb; PMID 20610535]
2. E2F4 (Transcription factor E2F4) regulates transcription of GLT8D2 [HTRIdb; PMID 17531812]

Intercellular roles and location: intracellular, transmembrane, transmembrane predicted